Source: MetaCyc pathway diagram

Processes:
1. xanthosine + SAM => SAH + 7-methylxanthosine
   catalysed by: 7-methylxanthosine synthase
2. H2O + 7-methylxanthosine => 7-methylxanthine + H+ + D-ribofuranose
   catalysed by: N-methyl nucleosidase (inhibited by 7-methylxanthine, 7-methylhypoxanthine, EDTA)
3. 7-methylxanthine + SAM => H+ + SAH + theobromine
   catalysed by: caffeine synthase; theobromine synthase [cytoplasm]; theobromine synthase
4. theobromine + SAM => SAH + H+ + caffeine
   catalysed by: caffeine synthase

The pathway described above is: caffeine biosynthesis I

Identifier: PWY-5037
